Pathway figure: Proposed biosynthesis pathway for the phenolic alcohols hydroxytyrosol and tyrosol, which constitute the phenol moiety of secoiridoid compounds in olive
Paper: An Aromatic Aldehyde Synthase Controls the Synthesis of Hydroxytyrosol Derivatives Present in Virgin Olive Oil. Rosario Sánchez, et al. Antioxidants (Basel). 2019 Sep;8(9):352. PMC6770214, F1

Caption: Proposed biosynthesis pathway for the phenolic alcohols hydroxytyrosol and tyrosol, which constitute the phenol moiety of secoiridoid compounds in olive. Abbreviated intermediate metabolites and enzymes are: 3,4 dihidroxyphenylacetaldehyde (3,4-DHPAA); 4-hydroxyphenylacetaldehyde (4-HPAA); Tirosine/Dopa decarboxylase (TyDC); Monoamino oxidase (MAO); Aromatic aldehyde synthase (AAS).
